Reaction: NAD+ + (S)-1-O-Benzylglycerol <-> Unknown + NADH + H+ (SABIO-RK)

Ovis aries: L-iditol 2-dehydrogenase (EC 1.1.1.14), SORD (P07846). Source: Substrate specificity of sheep liver sorbitol dehydrogenase (PMID 9461546).
  (S)-1-O-Benzylglycerol + NAD+ => Unknown + H+ + NADH; tissue liver; pH 9.9, 23.5 °C; Km((S)-1-O-Benzylglycerol) 0.0027 M, concentration((S)-1-O-Benzylglycerol) 0.00054 to 0.0135 M, kcat/Km((S)-1-O-Benzylglycerol) 2.33e+05 M^-1 s^-1, kcat 0.63 s^-1, concentration(NAD+) 0.001 M